Probable tRNA(His) guanylyltransferase (gene THG1L, UniProt Q9NWX6, HMDBP11977, locus 5q33.3); also called Interphase cytoplasmic foci protein 45, tRNA-histidine guanylyltransferase

Organism: Homo sapiens
EC: 2.7.7.79
Specific function: Adds a GMP to the 5'-end of tRNA(His) after transcription and RNase P cleavage. This step is essential for proper recognition of the tRNA and for the fidelity of protein synthesis.
Domains: Thg1 (PF04446), Thg1C (PF14413)

Associated metabolites:
Adenosine triphosphate; Guanosine triphosphate; Adenosine monophosphate; Pyrophosphate

Gene Ontology:
Biological process: tRNA modification; protein homotetramerization
Cellular component: mitochondrion
Molecular function: GTP binding; ATP binding; magnesium ion binding; tRNA binding; tRNA guanylyltransferase activity